Data on one enzyme class from the literature (BRENDA) (part 2 of 11)
Reaction: protein L-arginine + H2O = protein L-citrulline + NH3

Natural substrates and products:
- IKKgamma and PAD2 can coimmunoprecipitate in the presence of the Ca2+ ionophore; Mus musculus [Lee 2010]
- PAD 6 is essential for oocyte cytoskeletal sheet formation and female fertility, it plays an important role in germ-cell-specific structures in zygote/embryo development, citrullination is a regulator of fertility, overview; Mus musculus [Esposito 2007]
- PAD2 is involved in some processes of neurodegeneration and myelination in the central nervous system; Rattus norvegicus [Asaga 2007]
- a methylated lysine residue flanking the targeted arginine influences PAD-4-mediated deimination; Homo sapiens [Stensland 2009]
- abnormal accumulation of citrullinated proteins and abnormal activation of PAD2 in hippocampi of patients with Alzheimer's disease, strongly suggests that peptidylarginine deiminase has an important role in the onset and progression of abnormal accumulation of citrullinated proteins and abnormal activation of PAD2 in hippocampi of Alzheimer's disease; Homo sapiens [Ishigami 2005]
- peptidylarginine deiminase type 4 plays an essential role in pathogenesis of rheumatoid arthritis.Peptidylarginine deiminase type 4 may contribute to the disrupted apoptosis of tumors by caspase-mediated claevage of cytokeratin; Homo sapiens [Chang 2006]
- proteomics implicates peptidyl arginine deiminase 2 and optic nerve citrullination in glaucoma pathogenesis. Pressure-induced translational control of PAD2 expression is consistent with a possible role for PAD2 and citrullination in primary open-angle glaucoma; Mus musculus [Bhattacharya 2006]
- the binding affinity of autodeiminated PAD4 for p53 and H3 are similar to non-deiminated PAD4. In contrast, the affinity of autodeiminated PAD4 for HDAC1, PRMT1, and Cit H3 is reduced by 3.7, 4.5, and 10fold, respectively. Results suggest that the autodeimination of PAD4 in vivo could affect its functional activity by regulating its ability to interact with binding partners; Homo sapiens [Slack 2011]
- the cortical granule enzyme plays a role in preimplantation embryonic development; Mus musculus [Liu 2005]
- the enzyme catalyzes post-translational modification of protein through the conversion of arginine to citrulline in the presence of calcium ions. Peptidylarginine deiminase-mediated deimination of epithelial cell keratin resulting in cytoskeletal remodeling suggests a possible role for hPADVI in cytoskeletal reorganization in the egg and in early embryo development; Homo sapiens [Zhang 2004]
- the enzyme is involved in autoimmune rheumatoid arthritis; Homo sapiens [Algeciras 2007]
- the enzyme is involved in autoimmune rheumatoid arthritis, isozyme PAD2 is also implicated in neurological diseases with or without ocular manifestations, e.g. multiple sclerosis, autoimmune encephalomyelitis, Alzheimer's disease, and glaucoma; Homo sapiens [Algeciras 2007]
- fibrin L-arginine + H2O -> fibrin L-citrulline + NH3 (citrullinated fibrin is a potential antigen of rheumatoid arthritis); Homo sapiens [Chang 2005]
- fibrinogen-L-arginine + H2O => fibrinogen-L-citrulline + NH3 (PAD4, involvement in rheumatoid arthritis); Homo sapiens [Algeciras 2007]
- filaggrin-L-arginine + H2O => filaggrin-L-citrulline + NH3 (PAD4, involvement in rheumatoid arthritis); Homo sapiens [Algeciras 2007]
- glial fibrillary acidic protein L-arginine + H2O -> glial fibrillary acidic protein L-citrulline + NH3; Homo sapiens [Sambandam 2004]
- glial fibrillary acidic protein-L-arginine + H2O => glial fibrillary acidic protein-L-citrulline + NH3 (PAD2, involvement in Alzheimer's diease); Homo sapiens [Algeciras 2007]
- glycogen phosphorylase b + H2O -> ? (specific deimination by peptidylarginine deiminase has a pronounced effect on the binding of some allosteric effectors with the enzyme and hampers the association of phosphorylase b dimers into tetramers in the presence of AMP); Oryctolagus cuniculus [Eronina 1996]
- histone H2A-L-arginine + H2O => histone H2A-L-citrulline + NH3 (PAD4, involvement in rheumatoid arthritis); Homo sapiens [Algeciras 2007]
- histone H3-L-Arg + H2O -> histone H3-L-citrulline (PADI4 is a histone H3-specific arginine deiminase. Deimination is a mechanism for antagonizing the transcriptional induction mediated by arginine methylation); Homo sapiens [Cuthbert 2004]
- histone H3-L-arginine + H2O -> histone H3-L-citrulline + NH3; Homo sapiens [Arita 2006]
- histone H3-L-arginine + H2O => histone H3-L-citrulline + NH3 (PAD4, involvement in rheumatoid arthritis); Homo sapiens [Algeciras 2007]
- histone H4-L-arginine + H2O => histone H4-L-citrulline + NH3 (PAD4, involvement in rheumatoid arthritis); Homo sapiens [Algeciras 2007]
- histone L-arginine + H2O -> histone L-citrulline + NH3 (PAD4 mediates gene expression by regulating Arg methylation and citrullination in histones); Homo sapiens [Wang 2004]
- keratin-L-arginine + H2O => keratin-L-citrulline + NH3 (PAD1); Homo sapiens [Dong 2008]
- keratin-L-arginine + H2O => keratin-L-citrulline + NH3 (PAD2, involvement in psoriasis); Homo sapiens [Algeciras 2007]
- myelin basic protein-L-arginine + H2O -> myelin basic protein-L-citrulline + NH3; Mus musculus, Mus musculus CD-1 [Wood 2008]
- myelin basic protein-L-arginine + H2O -> myelin basic protein-L-citrulline + NH3 (PAD2 and PAD4 are involved in the pathogenesis of demyelination diseases such as multiple sclerosis, overview); Homo sapiens [Wood 2008]
- myelin basic protein-L-arginine + H2O => myelin basic protein-L-citrulline + NH3 (PAD2, involvement in multiple sclerosis); Homo sapiens [Algeciras 2007]
- protein L-Arg + H2O -> ?; Oryctolagus cuniculus [Rothnagel 1984]
- protein L-Arg + H2O -> ? (C-1, the most unmodified of the components of myelin basic protein, is an excellent substrate for the enzyme, thereby confirming that the origin of the citrulline in myelin basic protein arises by the action of this enzyme); Bos taurus [Lamensa 1993]
- protein L-Arg + H2O -> ? (all-trans retinoic acid increases peptidylarginine deiminase activity in a newborn rat keratinocyte cell line); Rattus norvegicus [Ishigami 1996]
- protein L-Arg + H2O -> ? (citrullyl residues in the membranous protein of horny cells of the epidermis of newborn rat are formed by the action of epidermal peptidylarginine deiminase); Rattus norvegicus [Fujisaki 1981]
- protein L-Arg + H2O -> ? (epidermal cell membrane proteins); Rattus norvegicus, Bos taurus [Rothnagel 1984]
- protein L-Arg + H2O -> ? (expression of the enzyme in luminal and glandular epithelia of the uterus is controlled by amount of the steroid hormones estrogen and progesterone); Mus musculus [Takahara 1992]
- protein L-Arg + H2O -> ? (peptidylarginine deiminase, acting in concert with arginine-specific proteinases from Porphyromonas gingivalis, promotes the growth of the pathogen in the periodontal pocket, initially by enhancing its survivability and then by assisting the organism in its circumvention of host humoral defenses); Porphyromonas gingivalis [McGraw 1999]
- protein L-Arg + H2O -> ? (post-translational modification enzyme); Rattus norvegicus [Nishijo 1997]
- protein L-Arg + H2O -> ? (protein-modulating enzyme); Mus musculus [Tsuchida 1993]
- protein L-Arg + H2O -> ? (the ureido group on the citrulline formed by the peptidylarginine deiminase modification functions to unfold proteins due to decrease in net charge, loss of potential ionic bonds, and interference with H bonds); Oryctolagus cuniculus [Tarcsa 1996]
- protein L-Arg + H2O -> protein citrulline + NH3; Homo sapiens [Jones 2009]
- protein L-Arg + H2O -> protein L-citrulline + NH3; Mus musculus [Choi 2010, Shimada 2010]
- protein L-Arg + H2O -> protein L-citrulline + NH3 (PAD catalyzes the deimination of the guanidino group from peptidylarginine residues of various peptides to produce peptidylcitrulline and ammonia); Porphyromonas gingivalis [Rodriguez 2010]
- protein L-Arg + H2O -> protein L-citrulline + NH3 (peptidyl deiminase type II is the primary enzyme responsible for the conversion of protein bound arginine to citrulline in the central nervous system); Homo sapiens [Sambandam 2004]
- protein L-Arg + H2O -> protein-L-citrulline + NH3; Homo sapiens [Abdeen 2010]
- protein L-arginine + H2O -> protein L-citrulline + NH3; Homo sapiens, Gallus gallus [Unno 2012, Unno 2013, Darrah 2012, Dreyton 2014, Assohou-Luty 2014, Bozdag 2013, Shimizu 2014, Jamali 2015, Subramanian 2015a]
- protein-L-arginine + H2O -> protein-L-citrulline + NH3; Homo sapiens, Mus musculus, Oryctolagus cuniculus, Mus musculus C57BL/6 / 129S [Arita 2006, Zendman 2007, Knuckley 2008]
- protein-L-arginine + H2O -> protein-L-citrulline + NH3 (PAD4 is a transcriptional coregulator that catalyzes the calcium-dependent conversion of specific arginine residues in proteins to citrulline and plays a role in the onset and progression of the chronic autoimmune disorder rheumatoid arthritis); Homo sapiens [Luo 2006]
- protein-L-arginine + H2O -> protein-L-citrulline + NH3 (citrullination of proteins may exert a specific role in the course of PNS development and repair); Homo sapiens, Rattus norvegicus [Keilhoff 2007]
- protein-L-arginine + H2O -> protein-L-citrulline + NH3 (posttranslational convertion, PADI4 plays an essential role in immune cell differentiation and apoptosis, ionomycin-inducible PADI4-decreased cell viability and PADI4-enhanced apoptosis, overview); Homo sapiens [Hung 2007]
- protein-L-arginine + H2O => protein-L-citrulline + NH3; Rattus norvegicus, Homo sapiens [Algeciras 2007, Dong 2008]
- protein-L-arginine + H2O => protein-L-citrulline + NH3 (PAD1); Homo sapiens [Algeciras 2007]
- trichohyalin + H2O -> ?; Cavia porcellus [Rothnagel 1984]
- trichohyalin-L-arginine + H2O => trichohyalin-L-citrulline + NH3 (PAD3, involvement in skin disease); Homo sapiens [Algeciras 2007]
- vimentin-L-arginine + H2O => vimentin-L-citrulline + NH3 (PAD2, involvement in Alzheimer's disease); Homo sapiens [Algeciras 2007]

Substrates and products:
- PAD II not only binds with the beta-amyloid peptides Abeta1-40, Abeta22-35, Abeta17-28,Abeta25-35 and Abeta32-35 but assists in the proteolytic degradation of these peptides with the concomitant formation of insoluble fibrils; Bos taurus [Mohlake 2010]
- PADI3 expression is driven by Sp1/Sp3 and NF-Y binding to the promoter region; Homo sapiens [Dong 2006]
- does not citrullinate interleukin-1beta; Oryctolagus cuniculus, Homo sapiens [Proost 2008]
- isoform PAD2 appears to favor citrullination of glycine-containing motifs. Distinct hydrophobic motifs are identified for PAD2 citrullination sites predicted to reside within alpha-helical and beta-sheet regions. There is potential substrate overlap between coil region citrullination and arginine methylation; Homo sapiens [Olson 2017]
- isoform PAD4 appears to favor citrullination of glycine-containing motifs. There is potential substrate overlap between coil region citrullination and arginine methylation; Homo sapiens [Olson 2017]
- methylated Arg residues are quite poor substrates for full-length PAD4 in vitro, regardless of whether this residue is in the context of a small molecule or a peptide substrate; Homo sapiens [Kearney 2005]
- nearly no activity with free L-arginine, L-agmatine, histone H3, and histone H4; Homo sapiens [Dreyton 2014]
- no activity toward PVRAK, DQRTA, DVRIA, and EPRLF; Homo sapiens [Stensland 2009]
- no activity with L-arginine; Gallus gallus [Shimizu 2014]
- no activity with free L-arginine, which is converted by EC 1.14.13.39, nitric oxide synthase, the enzyme is not identical with bacterial arginine deiminase, EC 3.5.3.6; Rattus norvegicus [Algeciras 2007]
- no activity with free L-arginine, which is converted by EC 1.14.13.39, nitric oxide synthase, the enzyme is not identical with bacterial arginine deiminase, EC 3.5.3.6, PADs are involved in diverse diseases, e.g. PAD2 in glaucoma of the optic nerve, overview; Homo sapiens [Algeciras 2007]
- no activity with free L-arginine, which is converted by EC 1.14.13.39, nitric oxide synthase, the enzyme is not identical with bacterial arginine deiminase, EC 3.5.3.6, PADs are involved in diverse diseases, overview; Homo sapiens [Algeciras 2007]
- no substrate: peptide GFSPFRSS; Porphyromonas gingivalis, Porphyromonas gingivalis ATCC 33277, Porphyromonas gingivalis T2 [Bereta 2019]
- no substrates: peptides Arg-Gly-Glu, Met-Arg-Phe, fibrinogen peptide CESSSHHPGIAEFPS-R-GK; Porphyromonas gingivalis, Porphyromonas gingivalis W83 [Montgomery 2016]
- possible 14-3-3 protein binding sites in human PAD6 are identified by in silico methods. Two of these sites are confirmed as 14-3-3 binding sites by fluorescence polarization competition and X-ray crystallography; Homo sapiens [Rose 2012]
- substrate binding structure, sequence specificity, overview; Homo sapiens [Arita 2006]
- the enzyme undergoes automodification; Porphyromonas gingivalis [McGraw 1999]
- 1-[3-(2,5-dioxo-1-phenylimidazolidin-4-yl)propyl]guanidine + H2O -> N-[3-(2,5-dioxo-1-phenylimidazolidin-4-yl)propyl]urea + NH3; Homo sapiens [Jamali 2015]
- 1-[3-(2,5-dioxo-2,3,4,5-tetrahydro-1H-1,4-benzodiazepin-3-yl)propyl]guanidine + H2O -> N-[[6-(benzyloxy)-1H-indol-2-yl]methyl]urea + NH3; Homo sapiens [Jamali 2015]
- 1-[3-(2,5-dioxoimidazolidin-4-yl)propyl]guanidine + H2O -> N-[3-(2,5-dioxoimidazolidin-4-yl)propyl]urea + NH3; Homo sapiens [Jamali 2015]
- 1-[3-[1-(biphenyl-3-ylmethyl)-2,5-dioxoimidazolidin-4-yl]propyl]guanidine + H2O -> N-(3-[1-[([1,1'-biphenyl]-3-yl)methyl]-2,5-dioxoimidazolidin-4-yl]propyl)urea + NH3; Homo sapiens [Jamali 2015]
- 1-[[6-(benzyloxy)-1H-indol-2-yl]methyl]guanidine + H2O -> N-[[6-(benzyloxy)-1H-indol-2-yl]methyl]urea + NH3; Homo sapiens [Jamali 2015]
- 2-acetyl-Gly-Arg-Gly-Lys-Gly-Gly-Lys-Gly-Leu-Gly-Lys-Gly-Gly-Ala-Lys + H2O -> 2-acetyl-Gly-Cit-Gly-Lys-Gly-Gly-Lys-Gly-Leu-Gly-Lys-Gly-Gly-Ala-Lys + NH3; Homo sapiens [Knuckley 2010a]
- 3-acetyl-Arg-Gly-Lys-Gly-Gly-Lys-Gly-Leu-Gly-Lys-Gly-Gly-Ala-Lys + H2O -> 3-acetyl-Cit-Gly-Lys-Gly-Gly-Lys-Gly-Leu-Gly-Lys-Gly-Gly-Ala-Lys + NH3; Homo sapiens [Knuckley 2010a]
- 4-[4-(3-carbamimidamidopropyl)-2,5-dioxoimidazolidin-1-yl]-2-ethoxy-N-(4-methoxyphenyl)benzamide + H2O -> 4-[4-[3-(carbamoylamino)propyl]-2,5-dioxoimidazolidin-1-yl]-2-ethoxy-N-(4-methoxyphenyl)benzamide + NH3; Homo sapiens [Jamali 2015]
- 4-[4-(3-carbamimidamidopropyl)-2,5-dioxoimidazolidin-1-yl]-N-(4-methoxyphenyl)benzamide + H2O -> 4-[4-[3-(carbamoylamino)propyl]-2,5-dioxoimidazolidin-1-yl]-N-(4-methoxyphenyl)benzamide + NH3; Homo sapiens [Jamali 2015]
- 4-[4-(3-carbamimidamidopropyl)-2,5-dioxoimidazolidin-1-yl]-N-phenylbenzamide + H2O -> 4-[4-[3-(carbamoylamino)propyl]-2,5-dioxoimidazolidin-1-yl]-N-phenylbenzamide + NH3; Homo sapiens [Jamali 2015]
- 4-[4-[3-(carbamoylamino)propyl]-2,5-dioxoimidazolidin-1-yl]-N-(4-methoxyphenyl)benzamide + H2O -> 4-[4-[3-(carbamoylamino)propyl]-2,5-dioxoimidazolidin-1-yl]-2-methoxy-N-(4-methoxyphenyl)benzamide + NH3; Homo sapiens [Jamali 2015]
- 4-carbamimidamido-N-(diphenylmethyl)butanamide + H2O -> 4-(carbamoylamino)-N-(diphenylmethyl)butanamide + NH3; Homo sapiens [Jamali 2015]
- [cofilin 1]-L-Arg + H2O -> [cofilin 1]-L-citrulline + NH3; Mus musculus [Jang 2008]
- [histone H4]-L-Arg + H2O -> [histone H4]-L-citrulline + NH3; Homo sapiens [Slack 2011]
- [IKKgamma]-L-arginine + H2O -> [IKKgamma]-L-citrulline + NH3; Mus musculus [Lee 2010]
- [mitochondrial malate dehydrogenase 2]-L-arginine + H2O -> [mitochondrial malate dehydrogenase 2]-L-citrulline + NH3; Mus musculus [Jang 2008]
- Ac-Ala-Gly-Arg-Gly-Lys + H2O -> Ac-Ala-Gly-Cit-Gly-Lys + NH3; Homo sapiens [Knuckley 2010a]
- Ac-Ser-Ala-Arg-Gly-Lys + H2O -> Ac-Ser-Ala-Cit-Gly-Lys + NH3; Homo sapiens [Knuckley 2010a]
- Ac-Ser-Gly-Ala-Gly-Lys-Gly-Gly-Lys-Gly-Leu-Gly-Lys-Gly-Gly-Ala-Ala-Arg-His-Arg-Lys-Val + H2O -> ?; Homo sapiens [Knuckley 2010a]
- Ac-Ser-Gly-Arg-Ala-Lys + H2O -> Ac-Ser-Gly-Cit-Ala-Lys + NH3; Homo sapiens [Knuckley 2010a]
- Ac-Ser-Gly-Arg-Gly-acetyl-Lys-Gly-Gly-acetyl-Lys-Gly-Leu-Gly-acetyl-Lys-Gly-Gly-Ala-acetyl-Lys + H2O -> ?; Homo sapiens [Knuckley 2010a]
- Ac-Ser-Gly-Arg-Gly-acetyl-Lys-Gly-Gly-acetyl-Lys-Gly-Leu-Gly-acetyl-Lys-Gly-Gly-Ala-acetyl-Lys-Arg-His-Arg-acetyl-Lys-Val + H2O -> ?; Homo sapiens [Knuckley 2010a]
- Ac-Ser-Gly-Arg-Gly-Ala + H2O -> Ac-Ser-Gly-Cit-Gly-Ala + NH3; Homo sapiens [Knuckley 2010a]
- Ac-Ser-Gly-Arg-Gly-Lys + H2O -> Ac-Ser-Gly-Cit-Gly-Lys + NH3; Homo sapiens [Knuckley 2010a]
- Ac-Ser-Gly-Arg-Gly-Lys-Gly-Gly-Lys-Gly-Leu-Gly-Lys-Gly + H2O -> Ac-Ser-Gly-Cit-Gly-Lys-Gly-Gly-Lys-Gly-Leu-Gly-Lys-Gly + NH3; Homo sapiens [Knuckley 2010a]
- Ac-Ser-Gly-Arg-Gly-Lys-Gly-Gly-Lys-Gly-Leu-Gly-Lys-Gly-Gly-Ala + H2O -> Ac-Ser-Gly-Cit-Gly-Lys-Gly-Gly-Lys-Gly-Leu-Gly-Lys-Gly-Gly-Ala + NH3; Homo sapiens [Knuckley 2010a]
- Ac-Ser-Gly-Arg-Gly-Lys-Gly-Gly-Lys-Gly-Leu-Gly-Lys-Gly-Gly-Ala-Ala-Arg-His-Arg-Ala-Val + H2O -> ?; Homo sapiens [Knuckley 2010a]
- Ac-Ser-Gly-Arg-Gly-Lys-Gly-Gly-Lys-Gly-Leu-Gly-Lys-Gly-Gly-Ala-Ala-Arg-His-Arg-Lys-Val + H2O -> ?; Homo sapiens [Knuckley 2010a]
- Ac-Ser-Gly-Arg-Gly-Lys-Gly-Gly-Lys-Gly-Leu-Gly-Lys-Gly-Gly-Ala-Lys + H2O -> Ac-Ser-Gly-Cit-Gly-Lys-Gly-Gly-Lys-Gly-Leu-Gly-Lys-Gly-Gly-Ala-Lys + NH3; Homo sapiens [Knuckley 2010a]
- Ac-Ser-Gly-Arg-Gly-Lys-Gly-Gly-Lys-Gly-Leu-Gly-Lys-Gly-Gly-Ala-Lys-Ala-His-Arg-Ala-Val + H2O -> ?; Homo sapiens [Knuckley 2010a]
- Ac-Ser-Gly-Arg-Gly-Lys-Gly-Gly-Lys-Gly-Leu-Gly-Lys-Gly-Gly-Ala-Lys-Arg-His + H2O -> ?; Homo sapiens [Knuckley 2010a]
- Ac-Ser-Gly-Arg-Gly-Lys-Gly-Gly-Lys-Gly-Leu-Gly-Lys-Gly-Gly-Ala-Lys-Arg-His-Ala-Ala-Val + H2O -> ?; Homo sapiens [Knuckley 2010a]
- Ac-Ser-Gly-Arg-Gly-Lys-Gly-Gly-Lys-Gly-Leu-Gly-Lys-Gly-Gly-Ala-Lys-Arg-His-Arg-Lys-Val + H2O -> ?; Homo sapiens [Knuckley 2010a]
- Ac-Ser-Gly-Arg-Gly-Lys-Gly-Gly-Lys-Gly-Leu-Gly-Lys-Gly-Gly-Ala-Lys-Lys-His-Lys-Ala-Val + H2O -> Ac-Ser-Gly-Cit-Gly-Lys-Gly-Gly-Lys-Gly-Leu-Gly-Lys-Gly-Gly-Ala-Lys-Lys-His-Lys-Ala-Val + NH3; Homo sapiens [Knuckley 2010a]
- acety-L-Arg + H2O -> acetyl-L-citrulline + NH3; Mus musculus [Ohsugi 1995, Terakawa 1991]
- acetyl-L-Arg + H2O -> acetyl-L-citrulline + NH3; Mus musculus [Ohsugi 1995]
- acetyl-L-Arg + H2O -> acetyl-L-citrulline + NH3 (peptidylarginine deiminase 1); Homo sapiens [Mechin 2005]
- acetyl-L-Arg methyl ester + H2O -> acetyl-L-citrulline methyl ester + NH3 (peptidylarginine deiminase 1); Homo sapiens [Mechin 2005]
- acetyl-L-Arg methyl ester + H2O -> acetyl-L-citrulline methyl ester + NH3 (peptidylarginine deiminase 2); Homo sapiens [Mechin 2005]
- acetyl-L-Arg methyl ester + H2O -> acetyl-L-citrulline methyl ester + NH3 (peptidylarginine deiminase 3); Homo sapiens [Mechin 2005]
- agmatine + H2O -> ? + NH3 (5.4% activity compared to L-arginine); Porphyromonas gingivalis [Abdullah 2013]
- aldolase 1A L-Arg + H2O -> aldolase 1A L-citrulline + NH3; Mus musculus [Jang 2008]
- aldolase 3C L-Arg + H2O -> aldolase 3C L-citrulline + NH3; Mus musculus [Jang 2008]
- aldolase C L-Arg + H2O -> aldolase C L-citrulline + NH3; Mus musculus [Jang 2008]
- alpha-enolase + H2O -> [alpha-enolase]-L-citrulline + NH3; Oryctolagus cuniculus [Jang 2012]
- alpha-enolase 1 L-Arg + H2O -> alpha-enolase 1 L-citrulline + NH3; Mus musculus [Jang 2008]
- benzoyl-Arg + H2O -> benzoyl-citrulline + NH3; Homo sapiens [Hidaka 2005]
- benzoyl-Arg ethyl ester + H2O -> benzoyl-citrulline ethyl ester + NH3; Rattus norvegicus, Bos taurus, Oryctolagus cuniculus, Mus musculus, Porphyromonas gingivalis [Kubilus 1983, Rothnagel 1984, Lamensa 1993, Ohsugi 1995, Nomura 1992, Nishijo 1997, Pritzker 1998, McGraw 1999]
- benzoyl-Arg ethyl ester + H2O -> benzoyl-citrulline ethyl ester + NH3 (peptidyl arginine deiminase II shows highest activity towards); Mus musculus [Terakawa 1991]
- benzoyl-Arg methyl ester + H2O -> benzoyl-citrulline methyl ester + NH3; Mus musculus [Ohsugi 1995, Terakawa 1991]
- benzoyl-Arg-4-methylcoumarin-7-amide + H2O -> benzoyl-citrulline-4-methylcoumarin-7-amide + NH3; Oryctolagus cuniculus [Nomura 1992]
- benzoyl-Arg-ethyl ester + H2O -> benzoyl-citrulline-ethyl ester + NH3 (hPADI2); Homo sapiens [Nakayama-Hamada 2005]
- benzoyl-Arg-ethyl ester + H2O -> benzoyl-citrulline-ethyl ester + NH3 (hPADI4); Homo sapiens [Nakayama-Hamada 2005]
- benzoyl-Arg-methyl ester + H2O -> benzoyl-citrulline-methyl ester + NH3 (hPADI2); Homo sapiens [Nakayama-Hamada 2005]
- benzoyl-Arg-methyl ester + H2O -> benzoyl-citrulline-methyl ester + NH3 (hPADI4); Homo sapiens [Nakayama-Hamada 2005]
- benzoyl-Arg-NH2 + H2O -> benzoyl-citrulline-NH2 + NH3 (hPADI2); Homo sapiens [Nakayama-Hamada 2005]
- benzoyl-Arg-NH2 + H2O -> benzoyl-citrulline-NH2 + NH3 (hPADI4); Homo sapiens [Nakayama-Hamada 2005]
- benzoyl-D-Arg-p-nitroanilide + H2O -> benzoyl-citrulline-p-nitroanilide + NH3 (18% of the rate of the L-isomer); Oryctolagus cuniculus [Nomura 1992]
- benzoyl-Gly-L-Arg + H2O -> benzoyl-Gly-L-citrulline + NH3; Rattus norvegicus, Bos taurus, Oryctolagus cuniculus, Porphyromonas gingivalis [Rothnagel 1984, McGraw 1999]
- benzoyl-Gly-L-Arg + H2O => benzoyl-Gly-L-citrulline + NH3; Rattus norvegicus [Fujisaki 1981]

Enzyme: EC 3.5.3.15: protein-arginine deiminase.

References:
[Fujisaki 1981] Fujisaki, M.; Sugawara, K. Properties of peptidylarginine deiminase from the epidermis of newborn rats (1981), J. Biochem., 89, 257-263.
[Kubilus 1983] Kubilus, J.; Baden, H.P. Purification and properties of a brain enzyme which deiminates proteins (1983), Biochim. Biophys. Acta, 745, 285-291.
[Rothnagel 1984] Rothnagel, J.A.; Rogers, G.E. Citrulline in proteins from the enzymatic deimination of arginine residues (1984), Methods Enzymol., 107, 624-631.
[Lamensa 1993] Lamensa, K.W.E.; Moscarello, M.A. Deimination of human myelin basic protein by a peptidylarginine deiminase from bovine brain (1993), J. Neurochem., 61, 987-996.
[Tarcsa 1996] Tarcsa, E.; Marekov, L.N.; Mei, G.; Melino, G.; Lee, S.C.; Steinert, P.M. Protein unfolding by peptidylarginine deiminase. Substrate specificity and structural relationships of the natural substrates trichohyalin and filaggrin (1996), J. Biol. Chem., 271, 30709-30716.
[Takahara 1992] Takahara, H.; Kusubata, M.; Tsuchida, M.; Kohsaka, T.; Tagami, S.; Sugawara, K. Expression of peptidylarginine deiminase in the uterine epithelial cells of mouse is dependent on estrogen (1992), J. Biol. Chem., 267, 520-525.
[Tsuchida 1993] Tsuchida, M.; Takahara, H.; Ninami, N.; Arai, T.; Kobayashi, Y.; Tsujimoto, H.; Fukazawa, C.; Sugawara, K. cDNA nucleotide sequence and primary structure of mouse uterine peptidylarginine deiminase. Detection of a 3'-untranslated nucleotide sequence common to the mRNA of transiently expressed genes and rapid turnover of this enzymeæs mRNA in the estrous cycle (1993), Eur. J. Biochem., 215, 677-685.
[Eronina 1996] Eronina, T.B.; Livanova, N.B.; Chebotareva, N.A.; Kurganov, B.I.; Luo, S.; Graves, D.J. Deimination of glycogen phosphorylase b by peptidylarginine deiminase. Influence on the kinetical characteristics and dimer-tetramer transition (1996), Biochimie, 78, 253-258.
[Ohsugi 1995] Ohsugi, I.; Takahara, H.; Shiraiwa, M.; Sugawara, K. Expression of mouse uterine peptidylarginine deiminase in Escherichia coli: construction of expression plasmid and properties of the recombinant enzyme (1995), Arch. Biochem. Biophys., 317, 62-68.
[Nomura 1992] Nomura, K. Specificity and mode of action of the muscle-type protein-arginine deiminase (1992), Arch. Biochem. Biophys., 293, 362-369.
[Terakawa 1991] Terakawa, H.; Takahara, H.; Sugawara, K. Three types of mouse peptidylarginine deiminase: characterization and tissue distribution (1991), J. Biochem., 110, 661-666.
[Nishijo 1997] Nishijo, T.; Kawada, A.; Kanno, T.; Shiraiwa, M.; Takahara, H. Isolation and molecular cloning of epidermal- and hair follicle-specific peptidylarginine deiminase (type III) from rat (1997), J. Biochem., 121, 868-875.
[Pritzker 1998] Pritzker, L.B.; Moscarello, M.A. A novel microtubule independent effect of paclitaxel: the inhibition of peptidylarginine deiminase from bovine brain (1998), Biochim. Biophys. Acta, 1388, 154-160.
[McGraw 1999] McGraw, W.T.; Potempa, J.; Farley, D.; Travis, J. Purification, characterization, and sequence analysis of a potential virulence factor from Porphyromonas gingivalis. Peptidylarginine deiminase (1999), Infect. Immun., 67, 3248-3256.
[Ishigami 1996] Ishigami, A.; Ohsawa, T.; Watanabe, K.; Senshu, T. all-trans Retinoic acid increases peptidylarginine deiminase in a newborn keratinocyte cell line (1996), Biochem. Biophys. Res. Commun., 223, 299-303.
[Zhang 2004] Zhang, J.; Dai, J.; Zhao, E.; Lin, Y.; Zeng, L.; Chen, J.; Zheng, H.; Wang, Y.; Li, X.; Ying, K.; Xie, Y.; Mao, Y. cDNA cloning, gene organization and expression analysis of human peptidylarginine deiminase type VI (2004), Acta Biochim. Pol., 51, 1051-1058.
[Sambandam 2004] Sambandam, T.; Belousova, M.; Accaviti-Loper, M.A.; Blanquicett, C.; Guercello, V.; Raijmakers, R.; Nicholas, A.P. Increased peptidylarginine deiminase type II in hypoxic astrocytes (2004), Biochem. Biophys. Res. Commun., 325, 1324-1329.
[Nakayama-Hamada 2005] Nakayama-Hamada, M.; Suzuki, A.; Kubota, K.; Takazawa, T.; Ohsaka, M.; Kawaida, R.; Ono, M.; Kasuya, A.; Furukawa, H.; Yamada, R.; Yamamoto, K. Comparison of enzymatic properties between hPADI2 and hPADI4 (2005), Biochem. Biophys. Res. Commun., 327, 192-200.
[Dong 2006] Dong, S.; Kanno, T.; Yamaki, A.; Kojima, T.; Shiraiwa, M.; Kawada, A.; Mechin, M.C.; Chavanas, S.; Serre, G.; Simon, M.; Takahara, H. NF-Y and Sp1/Sp3 are involved in the transcriptional regulation of the peptidylarginine deiminase type III gene (PADI3) in human keratinocytes (2006), Biochem. J., 397, 449-459.
[Kearney 2005] Kearney, P.L.; Bhatia, M.; Jones, N.G.; Yuan, L.; Glascock, M.C.; Catchings, K.L.; Yamada, M.; Thompson, P.R. Kinetic characterization of protein arginine deiminase 4: a transcriptional corepressor implicated in the onset and progression of rheumatoid arthritis (2005), Biochemistry, 44, 10570-10582.
[Cuthbert 2004] Cuthbert, G.L.; Daujat, S.; Snowden, A.W.; Erdjument-Bromage, H.; Hagiwara, T.; Yamada, M.; Schneider, R.; Gregory, P.D.; Tempst, P.; Bannister, A.J.; Kouzarides, T. Histone deimination antagonizes arginine methylation (2004), Cell, 118, 545-553.
[Mechin 2005] Mechin, M.C.; Enji, M.; Nachat, R.; Chavanas, S.; Charveron, M.; Ishida-Yamamoto, A.; Serre, G.; Takahara, H.; Simon, M. The peptidylarginine deiminases expressed in human epidermis differ in their substrate specificities and subcellular locations (2005), Cell. Mol. Life Sci., 62, 1984-1995.
[Hidaka 2005] Hidaka, Y.; Hagiwara, T.; Yamada, M. Methylation of the guanidino group of arginine residues prevents citrullination by peptidylarginine deiminase IV (2005), FEBS Lett., 579, 4088-4092.
[Bhattacharya 2006] Bhattacharya, S.K.; Crabb, J.S.; Bonilha, V.L.; Gu, X.; Takahara, H.; Crabb, J.W. Proteomics implicates peptidyl arginine deiminase 2 and optic nerve citrullination in glaucoma pathogenesis (2006), Invest. Ophthalmol. Vis. Sci., 47, 2508-2514.
[Ishigami 2005] Ishigami, A.; Ohsawa, T.; Hiratsuka, M.; Taguchi, H.; Kobayashi, S.; Saito, Y.; Murayama, S.; Asaga, H.; Toda, T.; Kimura, N.; Maruyama, N. Abnormal accumulation of citrullinated proteins catalyzed by peptidylarginine deiminase in hippocampal extracts from patients with Alzheimer's disease (2005), J. Neurosci. Res., 80, 120-128.
[Chang 2006] Chang, X.; Han, J. Expression of peptidylarginine deiminase type 4 (PAD4) in various tumors (2006), Mol. Carcinog., 45, 183-196.
[Arita 2006] Arita, K.; Shimizu, T.; Hashimoto, H.; Hidaka, Y.; Yamada, M.; Sato, M. Structural basis for histone N-terminal recognition by human peptidylarginine deiminase 4 (2006), Proc. Natl. Acad. Sci. USA, 103, 5291-5296.
[Liu 2005] Liu, M.; Oh, A.; Calarco, P.; Yamada, M.; Coonrod, S.A.; Talbot, P. Peptidylarginine deiminase (PAD) is a mouse cortical granule protein that plays a role in reimplantation embryonic development (2005), Reprod. Biol. Endocrinol., 3, 42.
[Chang 2005] Chang, X.; Yamada, R.; Suzuki, A.; Sawada, T.; Yoshino, S.; Tokuhiro, S.; Yamamoto, K. Localization of peptidylarginine deiminase 4 (PADI4) and citrullinated protein in synovial tissue of rheumatoid arthritis (2005), Rheumatology, 44, 40-50.
[Wang 2004] Wang, Y.; Wysocka, J.; Sayegh, J.; Lee, Y.H.; Perlin, J.R.; Leonelli, L.; Sonbuchner, L.S.; McDonald, C.H.; Cook, R.G.; Dou, Y.; Roeder, R.G.; Clarke, S.; Stallcup, M.R.; Allis, C.D.; Coonrod, S.A. Human PAD4 regulates histone arginine methylation levels via demethylimination (2004), Science, 306, 279-283.
[Zendman 2007] Zendman, A.J.; Raijmakers, R.; Nijenhuis, S.; Vossenaar, E.R.; Tillaart, M.; Chirivi, R.G.; Raats, J.M.; van Venrooij, W.J.; Drijfhout, J.W.; Pruijn, G.J. ABAP: antibody-based assay for peptidylarginine deiminase activity (2007), Anal. Biochem., 369, 232-240.
[Hung 2007] Hung, H.C.; Lin, C.Y.; Liao, Y.F.; Hsu, P.C.; Tsay, G.J.; Liu, G.Y. The functional haplotype of peptidylarginine deiminase IV (S55G, A82V and A112G) associated with susceptibility to rheumatoid arthritis dominates apoptosis of acute T leukemia Jurkat cells (2007), Apoptosis, 12, 475-487.
[Luo 2006] Luo, Y.; Arita, K.; Bhatia, M.; Knuckley, B.; Lee, Y.H.; Stallcup, M.R.; Sato, M.; Thompson, P.R. Inhibitors and inactivators of protein arginine deiminase 4: functional and structural characterization (2006), Biochemistry, 45, 11727-11736.
[Knuckley 2008] Knuckley, B.; Luo, Y.; Thompson, P.R. Profiling protein arginine deiminase 4 (PAD4): a novel screen to identify PAD4 inhibitors (2008), Bioorg. Med. Chem., 16, 739-745.
[Asaga 2007] Asaga, H.; Ishigami, A. Microglial expression of peptidylarginine deiminase 2 in the prenatal rat brain (2007), Cell. Mol. Biol. Lett., 12, 536-544.
[Keilhoff 2007] Keilhoff, G.; Prell, T.; Langnaese, K.; Mawrin, C.; Simon, M.; Fansa, H.; Nicholas, A.P. Expression pattern of peptidylarginine deiminase in rat and human Schwann cells (2007), Dev. Neurobiol., 68, 101-114.
[Algeciras 2007] Algeciras, M.E.; Bhattacharya, S.K. Targeting optic nerve citrullination in glaucoma: a role for protein-arginine deiminase 2 (PAD2) inhibitors (2007), Drugs Future, 32, 999-1005.
[Dong 2008] Dong, S.; Ying, S.; Kojima, T.; Shiraiwa, M.; Kawada, A.; Mechin, M.C.; Adoue, V.; Chavanas, S.; Serre, G.; Simon, M.; Takahara, H. Crucial roles of MZF1 and Sp1 in the transcriptional regulation of the peptidylarginine deiminase type I gene (PADI1) in human keratinocytes (2008), J. Invest. Dermatol., 128, 549-557.
[Wood 2008] Wood, D.D.; Ackerley, C.A.; Brand, B.; Zhang, L.; Raijmakers, R.; Mastronardi, F.G.; Moscarello, M.A. Myelin localization of peptidylarginine deiminases 2 and 4: comparison of PAD2 and PAD4 activities (2008), Lab. Invest., 88, 354-364.
[Esposito 2007] Esposito, G.; Vitale, A.M.; Leijten, F.P.; Strik, A.M.; Koonen-Reemst, A.M.; Yurttas, P.; Robben, T.J.; Coonrod, S.; Gossen, J.A. Peptidylarginine deiminase (PAD) 6 is essential for oocyte cytoskeletal sheet formation and female fertility (2007), Mol. Cell. Endocrinol., 273, 25-31.
[Jang 2008] Jang, B.; Kim, E.; Choi, J.K.; Jin, J.K.; Kim, J.I.; Ishigami, A.; Maruyama, N.; Carp, R.I.; Kim, Y.S.; Choi, E.K. Accumulation of citrullinated proteins by up-regulated peptidylarginine deiminase 2 in brains of scrapie-infected mice: a possible role in pathogenesis (2008), Am. J. Pathol., 173, 1129-1142.
[Stensland 2009] Stensland, M.E.; Pollmann, S.; Molberg, ?.; Sollid, L.M.; Fleckenstein, B. Primary sequence, together with other factors, influence peptide deimination by peptidylarginine deiminase-4 (2009), Biol. Chem., 390, 99-107.
[Proost 2008] Proost, P.; Loos, T.; Mortier, A.; Schutyser, E.; Gouwy, M.; Noppen, S.; Dillen, C.; Ronsse, I.; Conings, R.; Struyf, S.; Opdenakker, G.; Maudgal, P.C.; Van Damme, J. Citrullination of CXCL8 by peptidylarginine deiminase alters receptor usage, prevents proteolysis, and dampens tissue inflammation (2008), J. Exp. Med., 205, 2085-2097.
[Abdeen 2010] Abdeen, S.M.; Olusi, S.O. Peptidyl arginine deiminase: A novel immunohistochemical marker for liver fibrosis in patients with chronic hepatitis (2010), Acta Histochem., 112, 592-603.
[Rodriguez 2010] Rodriguez, S.B.; Stitt, B.L.; Ash, D.E. Cysteine 351 is an essential nucleophile in catalysis by Porphyromonas gingivalis peptidylarginine deiminase (2010), Arch. Biochem. Biophys., 504, 190-196.
[Knuckley 2010a] Knuckley, B.; Causey, C.P.; Jones, J.E.; Bhatia, M.; Dreyton, C.J.; Osborne, T.C.; Takahara, H.; Thompson, P.R. Substrate specificity and kinetic studies of PADs 1, 3, and 4 identify potent and selective inhibitors of protein arginine deiminase 3 (2010), Biochemistry, 49, 4852-4863.
[Jones 2009] Jones, J.E.; Causey, C.P.; Knuckley, B.; Slack-Noyes, J.L.; Thompson, P.R. Protein arginine deiminase 4 (PAD4): Current understanding and future therapeutic potential (2009), Curr. Opin. Drug Discov. Devel., 12, 616-627.
[Choi 2010] Choi, M.; Lee, O.H.; Jeon, S.; Park, M.; Lee, D.R.; Ko, J.J.; Yoon, T.K.; Rajkovic, A.; Choi, Y. The oocyte-specific transcription factor, Nobox, regulates the expression of Pad6, a peptidylarginine deiminase in the oocyte (2010), FEBS Lett., 584, 3629-3634.
[Shimada 2010] Shimada, N.; Handa, S.; Uchida, Y.; Fukuda, M.; Maruyama, N.; Asaga, H.; Choi, E.K.; Lee, J.; Ishigami, A. Developmental and age-related changes of peptidylarginine deiminase 2 in the mouse brain (2010), J. Neurosci. Res., 88, 798-806.
[Jang 2012] Jang, B.; Jeon, Y.C.; Choi, J.K.; Park, M.; Kim, J.I.; Ishigami, A.; Maruyama, N.; Carp, R.I.; Kim, Y.S.; Choi, E.K. Peptidylarginine deiminase modulates the physiological roles of enolase via citrullination: links between altered multifunction of enolase and neurodegenerative diseases (2012), Biochem. J., 445, 183-192.
[Slack 2011] Slack, J.L.; Jones, L.E.; Bhatia, M.M.; Thompson, P.R. Autodeimination of protein arginine deiminase 4 alters protein-protein interactions but not activity (2011), Biochemistry, 50, 3997-4010.
[Lee 2010] Lee, H.J.; Joo, M.; Abdolrasulnia, R.; Young, D.G.; Choi, I.; Ware, L.B.; Blackwell, T.S.; Christman, B.W. Peptidylarginine deiminase 2 suppresses inhibitory {kappa}B kinase activity in lipopolysaccharide-stimulated RAW 264.7 macrophages (2010), J. Biol. Chem., 285, 39655-39662.
[Rose 2012] Rose, R.; Rose, M.; Ottmann, C. Identification and structural characterization of two 14-3-3 binding sites in the human peptidylarginine deiminase type VI (2012), J. Struct. Biol., 180, 65-72.
[Mohlake 2010] Mohlake, P.; Whiteley, C.G. Arginine metabolising enzymes as therapeutic tools for Alzheimers disease: peptidyl arginine deiminase catalyses fibrillogenesis of beta-amyloid peptides (2010), Mol. Neurobiol., 41, 149-158.
[Unno 2012] Unno, M.; Kizawa, K.; Ishihara, M.; Takahara, H. Crystallization and preliminary X-ray crystallographic analysis of human peptidylarginine deiminase type III (2012), Acta Crystallogr. Sect. F, 68, 668-670.
[Unno 2013] Unno, M.; Kinjo, S.; Kizawa, K.; Takahara, H. Crystallization and preliminary X-ray crystallographic analysis of human peptidylarginine deiminase type I (2013), Acta Crystallogr. Sect. F, 69, 1357-1359.
[Abdullah 2013] Abdullah, S.N.; Farmer, E.A.; Spargo, L.; Logan, R.; Gully, N. Porphyromonas gingivalis peptidylarginine deiminase substrate specificity (2013), Anaerobe, 23, 102-108.
[Darrah 2012] Darrah, E.; Rosen, A.; Giles, J.; Andrade, F. Peptidylarginine deiminase 2, 3 and 4 have distinct specificities against cellular substrates: Novel insights into autoantigen selection in rheumatoid arthritis (2012), Ann. Rheum. Dis., 71, 92-98.
[Dreyton 2014] Dreyton, C.J.; Knuckley, B.; Jones, J.E.; Lewallen, D.M.; Thompson, P.R. Mechanistic studies of protein arginine deiminase 2: evidence for a substrate-assisted mechanism (2014), Biochemistry, 53, 4426-4433.
[Assohou-Luty 2014] Assohou-Luty, C.; Raijmakers, R.; Benckhuijsen, W.E.; Stammen-Vogelzangs, J.; de Ru, A.; van Veelen, P.A.; Franken, K.L.; Drijfhout, J.W.; Pruijn, G.J. The human peptidylarginine deiminases type 2 and type 4 have distinct substrate specificities (2014), Biochim. Biophys. Acta, 1844, 829-836.
[Bozdag 2013] Bozdag, M.; Dreker, T.; Henry, C.; Tosco, P.; Vallaro, M.; Fruttero, R.; Scozzafava, A.; Carta, F.; Supuran, C.T. Novel small molecule protein arginine deiminase 4 (PAD4) inhibitors (2013), Bioorg. Med. Chem. Lett., 23, 715-719.
[Shimizu 2014] Shimizu, A.; Handa, K.; Honda, T.; Abe, N.; Kojima, T.; Takahara, H. Three isozymes of peptidylarginine deiminase in the chicken: molecular cloning, characterization, and tissue distribution (2014), Comp. Biochem. Physiol. B, 167, 65-73.
[Jamali 2015] Jamali, H.; Khan, H.A.; Stringer, J.R.; Chowdhury, S.; Ellman, J.A. Identification of multiple structurally distinct, nonpeptidic small molecule inhibitors of protein arginine deiminase 3 using a substrate-based fragment method (2015), J. Am. Chem. Soc., 137, 3616-3621.
[Subramanian 2015a] Subramanian, V.; Knight, J.S.; Parelkar, S.; Anguish, L.; Coonrod, S.A.; Kaplan, M.J.; Thompson, P.R. Design, synthesis, and biological evaluation of tetrazole analogs of Cl-amidine as protein arginine deiminase inhibitors (2015), J. Med. Chem., 58, 1337-1344.
[Montgomery 2016] Montgomery, A.B.; Kopec, J.; Shrestha, L.; Thezenas, M.L.; Burgess-Brown, N.A.; Fischer, R.; Yue, W.W.; Venables, P.J. Crystal structure of Porphyromonas gingivalis peptidylarginine deiminase implications for autoimmunity in rheumatoid arthritis (2016), Ann. Rheum. Dis., 75, 1255-1261 .
[Olson 2017] Olson, J.S.; Lubner, J.M.; Meyer, D.J.; Grant, J.E. An in silico analysis of primary and secondary structure specificity determinants for human peptidylarginine deiminase types 2 and 4 (2017), Comput. Biol. Chem., 70, 107-115 .
[Bereta 2019] Bereta, G.; Goulas, T.; Madej, M.; Bielecka, E.; Sola, M.; Potempa, J.; Xavier Gomis-Rueth, F. Structure, function, and inhibition of a genomic/clinical variant of Porphyromonas gingivalis peptidylarginine deiminase (2019), Protein Sci., 28, 478-486 .